Ortholog: sterile alpha motif domain-containing protein 7
KEGG ortholog K27571
Symbol: SAMD7

## Diseases
  Macular dystrophy (H01770)

## Functional classification
  KEGG Orthology (KO) > Brite Hierarchies > Protein families: genetic information processing > Chromosome and associated proteins
  Chromosome and associated proteins > Eukaryotic type > Histone modification proteins > Polycomb repressive complex (PRC) and associated proteins > Other PRC associated proteins

## Genes in model organisms
  Homo sapiens (human): SAMD7
  Mus musculus (house mouse): Samd7
  Rattus norvegicus (rat): Samd7
  Danio rerio (zebrafish): samd7

## Cross-references
  GO: 0001227

## References
  Hlawatsch J et al. Sterile alpha motif containing 7 (samd7) is a novel crx-regulated transcriptional repressor in the retina. PLoS One 8:e60633 (2013) doi:10.1371/journal.pone.0060633
